Causal activity model. Organism: Homo sapiens.

1. alpha1-adrenergic receptor activity, enabled by ADRA1D [PMID 7746284]
   input: GNAQ [PMID 7746284]
   occurs in: plasma membrane [GO_REF:0000033]
   part of: phospholipase C-activating G protein-coupled receptor signaling pathway [PMID 7746284]
   small-molecule activator (+): (R)-adrenaline(1+)
   directly positively regulates (+) step 2 (GNAQ G protein activity)

2. G protein activity, enabled by GNAQ [PMID 37991948]
   occurs in: plasma membrane [PMID 19001095]
   part of: phospholipase C-activating G protein-coupled receptor signaling pathway [PMID 37991948]
   directly positively regulates (+) step 3 (PLCB3 phosphatidylinositol-4,5-bisphosphate phospholipase C activity)

3. phosphatidylinositol-4,5-bisphosphate phospholipase C activity, enabled by PLCB3 [PMID 9188725]
   occurs in: cytoplasm [PMID 29122926]
   output: 1,2-diacyl-sn-glycerol [PMID 9188725]; 1D-myo-inositol 1,4,5-trisphosphate(6-) [PMID 9188725]
   part of: phospholipase C-activating G protein-coupled receptor signaling pathway [PMID 20966218]

Gene products: ADRA1D, GNAQ, PLCB3

Model: Signaling by adrenaline mediated by ADRA1D receptor via G-alpha-q (phospholipase c-activating, IP3, DAG) (Human)